Reaction: L-glutamate 5-semialdehyde (MNXM1093051) + an L-alpha-amino acid (MNXM381) = a 2-oxocarboxylate (MNXM730322) + L-ornithine (MNXM741175)
Not balanced or not checked.
Compounds:
- L-glutamate 5-semialdehyde (MNXM1093051; chebi:58066), C5H9NO3, charge 0, SMILES [NH3+][C@@H](CCC=O)C(=O)[O-]
- an L-alpha-amino acid (MNXM381; chebi:59869), C2H4NO2*, charge 0, SMILES [*][C@H]([NH3+])C(=O)[O-]
- a 2-oxocarboxylate (MNXM730322; chebi:35179), C2O3*, charge -1, SMILES [*]C(=O)C(=O)[O-]
- L-ornithine (MNXM741175; chebi:46911), C5H13N2O2, charge 1, SMILES [NH3+]CCC[C@H]([NH3+])C(=O)[O-]

The same reaction in each source database:
- Rhea: a 2-oxocarboxylate + L-ornithine = L-glutamate 5-semialdehyde + an L-alpha-amino acid

Names: ornithine aminotransferase
EC numbers: 2.6.1.13 (ornithine aminotransferase)
Source identifiers: Rhea 13877
MetaNetX MNXR165633
